MNXR187666: aspartate--tRNA ligase

Reaction: diphosphate + AMP = L-aspartate + ATP + tRNAasp
Not balanced or not checked.
Compounds:
- diphosphate (MNXM11; chebi:33019), HO7P2, charge -3, SMILES [H]OP(=O)([O-])OP(=O)([O-])[O-]
- AMP (MNXM728294; chebi:456215), C10H12N5O7P, charge -2, SMILES NC1=NC=NC2=C1N=CN2[C@@H]1O[C@H](COP(=O)([O-])[O-])[C@@H](O)[C@H]1O
- L-aspartate (MNXM1364497; chebi:29991), C4H6NO4, charge -1, SMILES [NH3+][C@@H](CC(=O)[O-])C(=O)[O-]
- ATP (MNXM3; chebi:30616), C10H12N5O13P3, charge -4, SMILES NC1=NC=NC2=C1N=CN2[C@@H]1O[C@H](COP(=O)([O-])OP(=O)([O-])OP(=O)([O-])[O-])[C@@H](O)[C@H]1O
- tRNAasp (MNXM90752; metacycM:ASP-tRNAs), C28H34N11O21P3*, charge -3, SMILES [*]OP(=O)([O-])OC[C@H]1O[C@@H](N2C=CC(N)=NC2=O)[C@H](O)[C@@H]1OP(=O)([O-])OC[C@H]1O[C@@H](N2C=CC(N)=NC2=O)[C@H](O)[C@@H]1OP(=O)([O-])OC[C@H]1O[C@@H](N2C=NC3=C(N)N=CN=C32)[C@H](O)[C@@H]1O
EC numbers: 6.1.1.12 (aspartate--tRNA ligase)

The same reaction in each source database:
- ModelSEED rxn47838: ATP + L-Aspartate + ASP-tRNAs = PPi + AMP
